Role of B-Raf/ERK in regulating Rho-activated pathways leading to actomyosin contraction
B-Raf Acts via the ROCKII/LIMK/Cofilin Pathway To Maintain Actin Stress Fibers in Fibroblasts. Catrin A. Pritchard, et al. Mol Cell Biol. 2004 Jul;24(13):5937-5952. PMC480888, F9

Role of B-Raf/ERK in regulating Rho-activated pathways leading to actomyosin contraction. Actomyosin contraction is regulated by Rho, which acts via the Rho kinases (ROCKs). On the one hand, ROCK activates LIMK, which phosphorylates and inactivates the actin-depolymerizing protein cofilin. On the other hand, ROCK phosphorylates and inactivates MLCP, leading to increased MLC20 phosphorylation and myosin ATPase activity, contraction of actin stress fibers, and cell movement. The points at which Raf/ERK may collaborate with Rho to enhance contractility are shaded. Klemke et al. () showed that ERKs activate MLCK, leading to enhanced MLC20 phosphorylation. Our data are consistent with a role for B-Raf, through MEK/ERK, in specifically regulating the levels of ROCKII and thereby influencing signaling through the LIMK/cofilin axis but not through the MLCP/MLC20pathway.

Automatic matches of the figure's words to Homo sapiens gene names (unchecked): MAPK3, ROCK2, MAPK1, BRAF, CFL1, CFL2, DSTN, LIMK1, MAP2K2, ROCK1, MAP2K1
